Energy balance signaling, leptin and insulin interaction with possible ciliary genes
Primary cilia in energy balance signaling and metabolic disorder. Hankyu Lee, et al. BMB Rep. 2015 Dec;48(12):647-654. PMC4791320, F2

Energy balance signaling, leptin and insulin interaction with possible ciliary genes. Leptin and insulin ligand binding to their receptors (LepR and InsR) signaling share the PI3K-AKT pathways. LepR activation specifically increases the expression of Pomc through JAK-STAT3 activation, and PI3K-AKT pathway mediated FoxO1 inhibition. Insulin receptor activation shares PI3K-Akt pathway and further regulates mTOR-S6K pathway. S6K inhibition by genetic or pharmacological intervention causes insulin resistance. Primary cilia related downstream signal transduction mediators of leptin and insulin are highlighted with red color.

Automatic matches of the figure's words to Homo sapiens gene names (unchecked): INSR, LEPR, STAT3, TSC1, TSC2, RHEB, MTOR, POMC, AGRP, SSTR3
